MNXR153952: Oxidation of pravastatin to 3-hydroxy pravastatin in hepatocytes

Reaction: pravastatin sodium + H(+) + O2 + NADPH = NADP(+) + 3'-S-hydroxy-pravastatin + H2O
Mass and charge balanced.
Compounds:
- pravastatin sodium (MNXM160467; chebi:8361), C23H35NaO7, charge 0, SMILES CC[C@H](C)C(=O)O[C@H]1C[C@H](O)C=C2C=C[C@H](C)[C@H](CC[C@@H](O)C[C@@H](O)CC(=O)[O-])[C@H]21.[Na+]
- H(+) (MNXM1; mnx:PROTON), H, charge 1, SMILES [H+]
- O2 (MNXM735438; chebi:15379), O2, charge 0, SMILES O=O
- NADPH (MNXM738702; chebi:57783), C21H26N7O17P3, charge -4, SMILES NC(=O)C1=CN([C@@H]2O[C@H](COP(=O)([O-])OP(=O)([O-])OC[C@H]3O[C@@H](N4C=NC5=C4N=CN=C5N)[C@H](OP(=O)([O-])[O-])[C@@H]3O)[C@@H](O)[C@H]2O)C=CC1
- NADP(+) (MNXM5; chebi:58349), C21H25N7O17P3, charge -3, SMILES NC(=O)C1=CC=C[N+]([C@@H]2O[C@H](COP(=O)([O-])OP(=O)([O-])OC[C@H]3O[C@@H](N4C=NC5=C4N=CN=C5N)[C@H](OP(=O)([O-])[O-])[C@@H]3O)[C@@H](O)[C@H]2O)=C1
- 3'-S-hydroxy-pravastatin (MNXM744432; biggM:3hpvs), C23H35NaO8, charge 0, SMILES CC(O)C(C)C(=O)OC1CC(O)C=C2C=CC(C)C(CCC(O)CC(O)CC(=O)O[Na])C21
- H2O (WATER; mnx:WATER), H2O, charge 0, SMILES [H]O[H]

The same reaction in each source database:
- BiGG 3HPVShc (Oxidation of pravastatin to 3-hydroxy pravastatin in hepatocytes): H2O H2O + Nicotinamide adenine dinucleotide phosphate + 3'-S-hydroxy-pravastatin = H+ + Nicotinamide adenine dinucleotide phosphate - reduced + O2 O2 + Pravastatin
